Target: ABRAXAS1
Organism: Homo sapiens
Identifier: Q6UWZ7
Protein name: BRCA1-A complex subunit Abraxas 1

Regulation collected from pathway and interaction resources:
1. ATM (Serine-protein kinase ATM) activates ABRAXAS1 [PhosphoSite, SIGNOR, SPIKE, iPTMnet; PMID 17525340, 26778126, 17525332]
2. Phosphorylation at Ser404 by ATM [PhosphoSite, SIGNOR; PMID 26778126]
3. Phosphorylation at Ser406 by ATM [PhosphoSite, SIGNOR; PMID 26778126]
4. Binding partners, no direction known: BRCC3 [HINT, IntAct; PMID 18077395, 19261746, 19261748, 19615732]; UIMC1 [HINT, HPRD, IntAct, SPIKE; PMID 17525340, 17643121, 17643122, 18077395, 19261746, 19261748, 19615732]

Intercellular roles and location: intracellular